Reaction: Thionicotinamide adenine dinucleotide phosphate + 6-phospho-D-gluconate = CO2 + D-ribulose 5-phosphate + Reduced thionicotinamide adenine dinucleotide phosphate
Not balanced or not checked.

The same reaction in each source database:
- SABIO-RK: 6-Phospho-D-gluconate + Thionicotinamide adenine dinucleotide phosphate = H+ + CO2 + D-Ribulose 5-phosphate + Reduced thionicotinamide adenine dinucleotide phosphate

Names: phosphogluconate dehydrogenase (NADP(+)-dependent, decarboxylating)
EC numbers: 1.1.1.44 (phosphogluconate dehydrogenase (NADP(+)-dependent, decarboxylating))
Source identifiers: SABIO-RK 13343
MetaNetX MNXR131963
